Compound: Ginsenoside Rg1
KEGG compound C08946
Also called: Sanchinoside C1; (20S)-Ginsenoside Rg1

[Properties]
* Formula: C42H72O14
* Exact mass: 800.4922
* Mol weight: 801.01

[Reactions]
* UDP-glucose + Ginsenoside F1 <=> UDP + Ginsenoside Rg1 (R12387, EC 2.4.1.366, 2.4.1.367)

[Pathways]
* Biosynthesis of various plant secondary metabolites (map00999)
* Biosynthesis of secondary metabolites (map01110)

[Classification]
* Lipids > PR  Prenol lipids > PR01 Isoprenoids > PR0106 C30 isoprenoids (triterpenes) > PR010608 Dammarane triterpenoids
* Phytochemical compounds > Terpenoids > Triterpenoids (C30) > Dammarenes
* Secondary metabolites in pathway maps [br08011.html] > Biosynthetic pathways and modules of secondary metabolites
* Dietary phytochemicals [br08012.html] > Other phytochemicals

[Cross-references]
* CAS: 22427-39-0
* PubChem: 11138
* ChEBI: 67987
* LIPIDMAPS: LMPR0106080011
* KNApSAcK: C00003520
* J-GLOBAL: J15.784H
